Caption: Schematic drawing of the neurourological pathway in the bladder cycle: A: Bladder storage phase and B): Bladder voiding phase.
Paper: Management of neurogenic bladder dysfunction in children update and recommendations on medical treatment. Cristian Sager, et al. Int Braz J Urol. 2022 Jan-Feb;48(1):31-51. PMC8691255, F2
Pathway figure: Schematic drawing of the neurourological pathway in the bladder cycle: A: Bladder storage phase and B): Bladder voiding phase
